Reaction: (2E)-geranyl diphosphate (MNXM100) = diphosphate (MNXM11) + (4S)-limonene (MNXM1372148)
Mass and charge balanced.

The same reaction in each source database:
- KEGG: Geranyl diphosphate <=> (S)-Limonene + Diphosphate
- MetaCyc: geranyl diphosphate => (4S)-limonene + diphosphate
- Rhea: (2E)-geranyl diphosphate = (4S)-limonene + diphosphate
- SABIO-RK: Geranyl diphosphate = Diphosphate + (-)-Limonene
- ModelSEED: Geranyldiphosphate = PPi + H+ + Limonene

Names: geranyl-diphosphate diphosphate-lyase [cyclizing; (4S)-limonene-forming]; (-)-(4S)-limonene synthase; (-)-(4S)-limonene-forming]; (4S)-limonene synthase; (4S)-limonene-forming]; 4S-(-)-limonene synthase; R02013; geranyl-diphosphate diphosphate-lyase [cyclizing; geranyl-diphosphate diphosphate-lyase [cyclizing, (S)-limonene-forming]; geranyldiphosphate diphosphate lyase (limonene forming); geranyldiphosphate diphosphate lyase [cyclizing, (4S)-limonene-forming]; 4.2.3.16-RXN.e
EC numbers: 4.2.3.16 ((4S)-limonene synthase)
Source identifiers: KEGG R02013, MetaCyc 4.2.3.16-RXN, Rhea 12869, SABIO-RK 2050, ModelSEED rxn01473, ModelSEED rxn37997
MetaNetX MNXR147490
